Organism: Homo sapiens
Assembly: Heterodimer

Components:
CEBPA (CCAAT/enhancer-binding protein alpha, UniProt P49715), 1 copy
BATF3 (Basic leucine zipper transcriptional factor ATF-like 3, UniProt Q9NR55), 1 copy

Evidence: physical interaction evidence used in manual assertion (ECO:0000353); intact:EBI-26586474
References: PMID 28186491, PMID 23661758

Complex: bZIP transcription factor complex, BATF3-CEBPA
Complex Portal accession: CPX-7095
Also called: BATF3-CEBPA transcription factor complex

Transcription factor complex which binds to a specific DNA consensus sequence to regulate transcription. The DNA recognition sequence depends on the composition of the bZIP dimer with the complex either binding to the preferred region of one of the partners or to a novel bZIP cognate site.

Properties: Dimerization is mediated by the basic leucine-zipper (bZIP) 60-80 amino acid domain, consisting of a highly conserved DNA binding basic region and a more diversified leucine zipper dimerization region. The latter domain adopts an alpha helical structure where leucine, or leucine-like, side chains line up on the same side of the helix and interact with the alpha helix of the leucine zipper of the other family member to enable dimer formation. DNA binding specificity appears to be linked to low-affinity binding sites which guide transcription factors to their cognate target sites.

Gene Ontology: regulation of transcription by RNA polymerase II (GO:0006357); nucleus (GO:0005634); RNA polymerase II transcription regulatory region sequence-specific DNA binding (GO:0000977); DNA-binding transcription factor activity, RNA polymerase II-specific (GO:0000981); RNA polymerase II transcription regulator complex (GO:0090575)